MNXR119940: reaction in the MetaNetX namespace

Reaction: glutathione (MNXM490899) + an alkane (MNXM730253) = S-methyl glutathione (MNXM81311) + a demethylated methyl acceptor (MNXM96057)
Not balanced or not checked.
Compounds:
- glutathione (MNXM490899; chebi:57925), C10H16N3O6S, charge -1, SMILES [NH3+][C@@H](CCC(=O)N[C@@H](CS)C(=O)NCC(=O)[O-])C(=O)[O-]
- an alkane (MNXM730253; chebi:18310), CH3*, charge 0, SMILES [*]C
- S-methyl glutathione (MNXM81311; chebi:141467), C11H18N3O6S, charge -1, SMILES CSC[C@H](NC(=O)CC[C@H]([NH3+])C(=O)[O-])C(=O)NCC(=O)[O-]
- a demethylated methyl acceptor (MNXM96057; metacycM:Demethylated-methyl-acceptors), H4*, charge 0, SMILES [H][*]([H])([H])[H]
EC numbers: 2.1.1

The same reaction in each source database:
- MetaCyc RXN-16203: glutathione + a methylated methyl acceptor => S-methylglutathione + a demethylated methyl acceptor
